Orciprenaline (INN)
KEGG drug D08300
Also called: Metaproterenol

Properties:
- Formula: C11H17NO3
- Exact mass: 211.1208
- Mol weight: 211.26

Efficacy:
- Bronchodilator, beta2-Adrenergic receptor agonist

Targets:
- ADRB2

Pathways of the targets:
- Calcium signaling pathway (hsa04020)
- cAMP signaling pathway (hsa04024)
- Neuroactive ligand-receptor interaction (hsa04080)

Class:
- Cardiovascular agent
- DG01456  Adrenergic receptor agonist
- DG01455  beta-Adrenergic receptor agonist
- DG01452  beta2-Adrenergic receptor agonist

Classification:
- Anatomical Therapeutic Chemical (ATC) classification > R RESPIRATORY SYSTEM > R03 DRUGS FOR OBSTRUCTIVE AIRWAY DISEASES > R03A ADRENERGICS, INHALANTS > R03AB Non-selective beta-adrenoreceptor agonists > R03AB03 Orciprenaline
- Anatomical Therapeutic Chemical (ATC) classification > R RESPIRATORY SYSTEM > R03 DRUGS FOR OBSTRUCTIVE AIRWAY DISEASES > R03C ADRENERGICS FOR SYSTEMIC USE > R03CB Non-selective beta-adrenoreceptor agonists > R03CB03 Orciprenaline
- Drug groups > Cardiovascular agent > DG01456  Adrenergic receptor agonist > DG01455  beta-Adrenergic receptor agonist > DG01452  beta2-Adrenergic receptor agonist > DG01044  Orciprenaline
- Target-based classification of drugs > G Protein-coupled receptors > Rhodopsin family > Adrenaline > ADRB2

Comment:
- Phenethylamine derivative
- Same as: C07144
- ATC code: R03AB03 R03CB03
- Chemical structure group: DG01044

Cross-references:
- CAS: 586-06-1
- PubChem: 96024987
- LigandBox: D08300
- NIKKAJI: J6.736I
